Pathway figure: Molecular pathways of neuroimmune diseases mediated by IL-17
Paper: Interleukin-17 family in health and immune diseases: From origin to clinical implications. Guozhen Deng, et al. Neural Regen Res. 2026 May;21(5). PMC12694644, F3
Candidate Homo sapiens genes, from OCR of the figure and alias matching: IL17RB, IL17RC, TRAF3, TRAF6, TRAF4, TAB2, TAB3, EBP, ARID5A, DDX3X, CXCL2, CXCL5, CD93

Caption: Molecular pathways of neuroimmune diseases mediated by IL-17.(A) IL-17 signaling starts with the binding of the IL-17A/A, IL-17A/F or IL-17F/F cytokines to their receptors (IL-17RA and IL-17RC) or the IL-17E/E cytokines to their receptors (IL-17RA and IL-17RB). Upon ligand binding, Act1 activates multiple independent signaling pathways that are mediated through different TRAF proteins. The activation of TRAF6 results in the triggering of the NF-κB, C/EBPβ, C/EBPδ and MAPK pathways. The IL-17R-Act1 complex also associates with MEKK3 and MEK5 via TRAF4, resulting in the activation of ERK5. Different classes of inhibitors, such as ubiquitinases (TRAF3), deubiquitinases (A20), RBPs (HuR, ACT1, Aridα, and DDX3X), endoribonucleases (MCPIP1/Regnase-1) and microRNAs (miR-23b), negatively regulate IL-17 signaling through various independent mechanisms. (B) Schematic of the proinflammatory mode of action of the IL-17C/RE axis. IL-17C is expressed mainly by epithelial cells. When the IL-17RA/RE receptor complex is expressed, both the epithelial cell itself and TH17 cells are targets of IL-17C. In addition to increasing the expression of IL17A in Th17 cells, IL-17C indirectly enhances the epithelial expression of chemokines that attract neutrophils, which ultimately causes a strong inflammatory reaction. (C) Interleukin-17D regulates group 3 innate lymphoid cell function through its receptor CD93. IL-17D is expressed primarily by colonic epithelial cells. CD93 is a functional receptor of IL-17D expressed on mature ILC3s. IL-17D deficiency leads to decreased CD93 activation, and CD93 deficiency inhibits ILC3 development and reduces ILC3 secretion of IL-22. Created with BioRender.com. Act1: Nuclear factor κB activator 1; CBAD: CCAAT/enhancer binding protein beta activation domain; CD93: cluster of differentiation 93; CXCL2: chemokine (C-X-C motif) ligand 2; CXCL2: chemokine (C-X-C motif) ligand 5; DDX3X: dead-box helicase 3 X-linked; ERK: extracellular signal-related kinase; HuR: heat-shock protein; IKK: inhibitor of kappa B kinase; IL-17: interleukin 17; IL-17A: interleukin-17A; IL-17C: interleukin-17C; IL-17D: interleukin-17D; IL-17E: interleukin-17E; IL-17F: interleukin-17F; IL-17RA: interleukin-17A receptor; IL-17RB: interleukin-17B receptor; IL-17RC: interleukin-17C receptor; IL-17RE: interleukin-17E receptor; IL-22: interleukin-22; ILC3: type 3 innate lymphoid cells; IκBα: inhibitor kappa B alpha; JNK: Janus kinase; MAPK: mitogen-activated protein kinase; MCPIPI: monocyte chemotactic protein-1-induced protein-1
